Thiamine diphosphate biosynthesis in Mycobacterium sp. (strain MCS)

Class: Cofactor biosynthesis

Sub-pathway: thiamine phosphate from 4-amino-2-methyl-5-diphosphomethylpyrimidine and 4-methyl-5-(2-phosphoethyl)-thiazole
Step 1 of 1: Thiamine-phosphate synthase, gene thiE (Mmcs_0544), UniProt Q1BEL9, EC 2.5.1.3
  2-[(2R,5Z)-2-carboxy-4-methylthiazol-5(2H)-ylidene]ethyl phosphate + 4-amino-2-methyl-5-(diphosphooxymethyl)pyrimidine + 2 H(+) = thiamine phosphate + CO2 + diphosphate [RHEA:47844]
  2-(2-carboxy-4-methylthiazol-5-yl)ethyl phosphate + 4-amino-2-methyl-5-(diphosphooxymethyl)pyrimidine + 2 H(+) = thiamine phosphate + CO2 + diphosphate [RHEA:47848]
  4-methyl-5-(2-phosphooxyethyl)-thiazole + 4-amino-2-methyl-5-(diphosphooxymethyl)pyrimidine + H(+) = thiamine phosphate + diphosphate [RHEA:22328]
  Cofactors: Mg(2+)
  Evidence for the pathway: by sequence model
